L-methionine biosynthesis via salvage pathway in Fusarium vanettenii (strain ATCC MYA-4622 / CBS 123669 / FGSC 9596 / NRRL 45880 / 77-13-4) (Fusarium solani subsp. pisi)

Class: Amino-acid biosynthesis

Sub-pathway: S-methyl-5-thio-alpha-D-ribose 1-phosphate from S-methyl-5'-thioadenosine (phosphorylase route)
Step 1 of 1: S-methyl-5'-thioadenosine phosphorylase, gene NECHADRAFT_67177, UniProt C7YLQ3, EC 2.4.2.28
  S-methyl-5'-thioadenosine + phosphate => 5-(methylsulfanyl)-alpha-D-ribose 1-phosphate + adenine [RHEA:11852]
  Location: Cytoplasm. Nucleus
  Evidence for the pathway: by sequence model

Sub-pathway: L-methionine from S-methyl-5-thio-alpha-D-ribose 1-phosphate
Step 1 of 6: Methylthioribose-1-phosphate isomerase, gene MRI1, UniProt C7Z638, EC 5.3.1.23
  5-(methylsulfanyl)-alpha-D-ribose 1-phosphate = 5-(methylsulfanyl)-D-ribulose 1-phosphate [RHEA:19989]
  Location: Cytoplasm. Nucleus
  Function: Catalyzes the interconversion of methylthioribose-1-phosphate (MTR-1-P) into methylthioribulose-1-phosphate (MTRu-1-P).
  Evidence for the pathway: by sequence model
Step 2 of 6: Methylthioribulose-1-phosphate dehydratase, gene MDE1, UniProt C7YHA8, EC 4.2.1.109
  5-(methylsulfanyl)-D-ribulose 1-phosphate = 5-methylsulfanyl-2,3-dioxopentyl phosphate + H2O [RHEA:15549]
  Cofactors: Zn(2+)
  Location: Cytoplasm
  Evidence for the pathway: by sequence model
Step 3 of 6: Enolase-phosphatase E1, gene UTR4, UniProt C7Z9X4, EC 3.1.3.77
  5-methylsulfanyl-2,3-dioxopentyl phosphate + H2O = 1,2-dihydroxy-5-(methylsulfanyl)pent-1-en-3-one + phosphate [RHEA:21700]
  Cofactors: Mg(2+)
  Location: Cytoplasm. Nucleus
  Evidence for the pathway: by sequence model
Step 4 of 6: Enolase-phosphatase E1, gene UTR4, UniProt C7Z9X4, EC 3.1.3.77
  5-methylsulfanyl-2,3-dioxopentyl phosphate + H2O = 1,2-dihydroxy-5-(methylsulfanyl)pent-1-en-3-one + phosphate [RHEA:21700]
  Cofactors: Mg(2+)
  Location: Cytoplasm. Nucleus
  Evidence for the pathway: by sequence model
Step 5 of 6: Acireductone dioxygenase, gene ADI1, UniProt C7Z9Z4, EC 1.13.11.54, 1.13.11.53
  1,2-dihydroxy-5-(methylsulfanyl)pent-1-en-3-one + O2 = 4-methylsulfanyl-2-oxobutanoate + formate + 2 H(+) [RHEA:24504]
  1,2-dihydroxy-5-(methylsulfanyl)pent-1-en-3-one + O2 = 3-(methylsulfanyl)propanoate + CO + formate + 2 H(+) [RHEA:14161]
  Cofactors: Fe(2+), Ni(2+)
  Location: Cytoplasm. Nucleus
  Function: Catalyzes 2 different reactions between oxygen and the acireductone 1,2-dihydroxy-3-keto-5-methylthiopentene (DHK-MTPene) depending upon the metal bound in the active site. Fe-containing acireductone dioxygenase (Fe-ARD) produces formate and 2-keto-4-methylthiobutyrate (KMTB), the alpha-ketoacid precursor of methionine in the methionine recycle pathway. Ni-containing acireductone dioxygenase (Ni-ARD) produces methylthiopropionate, carbon monoxide and formate, and does not lie on the methionine recycle pathway.
  Evidence for the pathway: by sequence model
